indolepropionic acid
Homo sapiens, Comparative Toxicogenomics Database, MeSH C015292

Indolepropionic acid analog results in increased expression of protein:
- NFKBIA (PMID 23499788)

Indolepropionic acid analog results in increased cleavage of protein:
- PARP1 (PMID 23499788)

Effects on cell and tissue processes:
- indolepropionic acid analog results in decreased cell population proliferation, in MCF-7 Cells (PMID 23499788)
- indolepropionic acid analog results in decreased cell population proliferation, in Breast, Cell Line, Tumor (PMID 23499788)
- indolepropionic acid analog results in increased protein ubiquitination, in MCF-7 Cells (PMID 23499788)
- indolepropionic acid analog results in increased protein ubiquitination, in Breast, Cell Line, Tumor (PMID 23499788)
